raucaffricine beta-D-glucosidase / vomilenine glucosyltransferase
KEGG ortholog K12695
Symbol: RG
EC: 3.2.1.125, 2.4.1.219

## Reactions catalysed
- Raucaffricine + H2O <=> Vomilenine + D-Glucose (R03703)
- UDP-glucose + Vomilenine <=> UDP + Raucaffricine (R05882)

## Pathways
- Indole alkaloid biosynthesis (map00901)
- Biosynthesis of secondary metabolites (map01110)

## Functional classification
- Enzymes > 2. Transferases > 2.4  Glycosyltransferases > 2.4.1  Hexosyltransferases > 2.4.1.219  vomilenine glucosyltransferase
- Enzymes > 3. Hydrolases > 3.2  Glycosylases > 3.2.1  Glycosidases, i.e. enzymes that hydrolyse O- and S-glycosyl compounds > 3.2.1.125  raucaffricine beta-glucosidase

## Cross-references
- GO: 0050247 0050506
- CAZy: GH1

## References
- Warzecha H et al. Molecular cloning and functional bacterial expression of a plant glucosidase specifically involved in alkaloid biosynthesis. Phytochemistry 54:657-66 (2000) doi:10.1016/S0031-9422(00)00175-8
